MNXR114676: globotriaosylceramide 3-beta-N-acetylgalactosaminyltransferase

Reaction: UDP + NORint = IV4-alpha-Gal-Gb4Cer + UDP-N-acetyl-D-galactosamine
Not balanced or not checked.
Compounds:
- UDP (MNXM1102130; keggG:G10619)
- NORint (MNXM165025; keggG:G13080)
- IV4-alpha-Gal-Gb4Cer (MNXM164855; keggG:G11492)
- UDP-N-acetyl-D-galactosamine (MNXM730213; keggG:G10611)
EC numbers: 2.4.1.79 (globotriaosylceramide 3-beta-N-acetylgalactosaminyltransferase)

The same reaction in each source database:
- KEGG R11379: UDP-N-acetyl-D-galactosamine + IV4-alpha-Gal-Gb4Cer <=> UDP + NORint
